nuclear receptor-interacting protein 2
KEGG ortholog K13215
Symbol: NRIP2

## Functional classification
  KEGG Orthology (KO) > Brite Hierarchies > Protein families: genetic information processing > Spliceosome
  Spliceosome > Other splicing related proteins > Spliceosome associated proteins (SAPs) > Other SAPs

## Genes in model organisms
  Homo sapiens (human): NRIP2
  Mus musculus (house mouse): Nrip2
  Rattus norvegicus (rat): Nrip2
  Danio rerio (zebrafish): nrip2

## References
  Greiner EF et al. Differential ligand-dependent protein-protein interactions between nuclear receptors and a neuronal-specific cofactor. Proc Natl Acad Sci U S A 97:7160-5 (2000) doi:10.1073/pnas.97.13.7160
